Ortholog: Straboviridae baseplate wedge protein Gp6
KEGG ortholog K26783
Symbol: gp6

Pathways
- Virion - Bacteriophages T4 and T7 (map03259)

Functional classification
- KEGG Orthology (KO) > Brite Hierarchies > Viral protein families > Viral proteins
- Viral proteins > dsDNA viruses (phages) > Escherichia phage

Cross-references
- TC: 1.K.1.1.1

References
- Efimov VP et al. Nucleotide sequences of bacteriophage T4 genes 6, 7 and 8. Nucleic Acids Res 18:5313 (1990) PMID:2402473
- Taylor NM et al. Structure of the T4 baseplate and its function in triggering sheath contraction. Nature 533:346-52 (2016) PMID:27193680
